2-hexaprenyl-6-methoxyaminobenzene (cpd33808) in ModelSEED biochemistry

formula C37H57NO, charge 0, mass 531.863; SMILES COc1cccc(C/C=C(\C)CC/C=C(\C)CC/C=C(\C)CC/C=C(\C)CC/C=C(\C)CCC=C(C)C)c1N; InChIKey JGVGCZFKHHNOKU-DUBIXASGSA-N

Synonyms: 2-all trans-hexaprenyl-6-methoxyaminobenzene; 2-hexaprenyl-6-methoxyphenylamine

MetaCyc CPD-15193

Formed in:
- H+ + 3-hexaprenyl-4-amino-5-methoxybenzoate => CO2 + 2-hexaprenyl-6-methoxyaminobenzene (rxn41359)
Consumed in:
- NADPH + O2 + H+ + 2-hexaprenyl-6-methoxyaminobenzene => H2O + NADP + 2-demethyl-4-amino-demethoxy-Q6H2 (rxn42605)